RHEA:51300: L-phenylalanine + (9Z)-octadecenoate = N-(9Z-octadecenoyl)-L-phenylalanine + H2O

Left side:
- L-phenylalanine [L-phenylalanine zwitterion]: CHEBI:58095; formula C9H11NO2, charge 0; SMILES [NH3+][C@@H](Cc1ccccc1)C(=O)[O-]
- (9Z)-octadecenoate [oleate]: CHEBI:30823; formula C18H33O2, charge -1; SMILES CCCCCCCC/C=C\CCCCCCCC(=O)[O-]
Right side:
- N-(9Z-octadecenoyl)-L-phenylalanine [N-oleoyl-L-phenylalaninate]: CHEBI:134020; formula C27H42NO3, charge -1; SMILES CCCCCCCC/C=C\CCCCCCCC(=O)N[C@@H](Cc1ccccc1)C(=O)[O-]
- H2O [water]: CHEBI:15377; formula H2O, charge 0; SMILES O
Reaction SMILES (left to right): [NH3+][C@@H](CC1=CC=CC=C1)C(=O)[O-].CCCCCCCC/C=C\CCCCCCCC(=O)[O-]>>CCCCCCCC/C=C\CCCCCCCC(=O)N[C@@H](CC1=CC=CC=C1)C(=O)[O-].[H]O[H]
Status: approved, chemically balanced.
Gene Ontology function: GO:0004046 aminoacylase activity
Cross-references: Reactome R-HSA-9673053.4; Reactome R-HSA-9673054.4
Specific form of: an N-acyl-L-phenylalanine + H2O = L-phenylalanine + a fatty acid (RHEA:64112)

Enzymes curated in Swiss-Prot (7 proteins, 6 organisms):
- Homo sapiens (Human): PM20D1, N-fatty-acyl-amino acid synthase/hydrolase PM20D1 (Q6GTS8; physiological direction left-to-right and right-to-left; experimental; PMID:27374330)
- Mus musculus (Mouse): Pm20d1, N-fatty-acyl-amino acid synthase/hydrolase PM20D1 (Q8C165; physiological direction left-to-right and right-to-left; experimental; PMID:27374330, PMID:29533650, PMID:29967167, PMID:32402239)
- Bos taurus (Bovine): PM20D1, N-fatty-acyl-amino acid synthase/hydrolase PM20D1 (Q2T9M7; physiological direction left-to-right and right-to-left; by similarity)
- Danio rerio (Zebrafish) (Brachydanio rerio): pm20d1.2, N-fatty-acyl-amino acid synthase/hydrolase PM20D1.2 (Q08BB2; physiological direction left-to-right and right-to-left; by similarity); pm20d1.1, N-fatty-acyl-amino acid synthase/hydrolase PM20D1.1 (Q32LT9; physiological direction left-to-right and right-to-left; by similarity)
- Gallus gallus (Chicken): PM20D1, N-fatty-acyl-amino acid synthase/hydrolase PM20D1 (Q5ZL18; physiological direction left-to-right and right-to-left; by similarity)
- Xenopus tropicalis (Western clawed frog) (Silurana tropicalis): pm20d1, N-fatty-acyl-amino acid synthase/hydrolase PM20D1 (Q08BT9; physiological direction left-to-right and right-to-left; by similarity)

Literature: PMID:29533650, PMID:32402239, PMID:29967167, PMID:27374330
